Air Pollutants (part 3 of 49)
Mus musculus, Comparative Toxicogenomics Database, MeSH D000393

- [Air Pollutants results in increased abundance of [Ozone co-treated with Soot]] which results in decreased expression of ANKRD63 mRNA (PMID 34911549)
- [Air Pollutants results in increased abundance of Ozone] which results in decreased expression of ANKRD63 mRNA (PMID 34911549)
- [Air Pollutants results in increased abundance of Ozone] which results in increased expression of ANKRD7 mRNA (PMID 27106289)
- [Air Pollutants results in increased abundance of Particulate Matter] which results in increased expression of ANKS1 mRNA (PMID 32579111)
- [Air Pollutants results in increased abundance of Particulate Matter] which results in increased expression of ANKS6 mRNA (PMID 32579111)
- [Air Pollutants results in increased abundance of [Ozone co-treated with Soot]] which results in increased expression of ANLN mRNA (PMID 34911549)
- [Air Pollutants results in increased abundance of Ozone] which results in increased expression of ANLN mRNA (PMID 27106289, 34911549)
- [Air Pollutants results in increased abundance of Particulate Matter] which results in decreased expression of ANLN mRNA (PMID 36008994)
- [Air Pollutants results in increased abundance of [Ozone co-treated with Soot]] which results in increased expression of ANO1 mRNA (PMID 34911549)
- [Air Pollutants results in increased abundance of Ozone] which results in increased expression of ANO1 mRNA (PMID 34911549)
- [Air Pollutants results in increased abundance of Particulate Matter] which results in increased expression of ANO1 mRNA (PMID 29883952)
- [Air Pollutants results in increased abundance of [Ozone co-treated with Soot]] which results in decreased expression of ANO5 mRNA (PMID 34911549)
- [Air Pollutants results in increased abundance of Particulate Matter] which results in increased expression of ANO8 mRNA (PMID 32579111)
- [Air Pollutants results in increased abundance of Particulate Matter] which results in decreased expression of ANP32B-PS1 mRNA (PMID 29883952)
- [Air Pollutants results in increased abundance of [Ozone co-treated with Soot]] which results in decreased expression of ANPEP mRNA (PMID 34911549)
- [Air Pollutants results in increased abundance of [Ozone co-treated with Soot]] which results in decreased expression of ANTXR2 mRNA (PMID 34911549)
- [Air Pollutants results in increased abundance of [Ozone co-treated with Soot]] which results in increased expression of ANXA1 mRNA (PMID 34911549)
- [Air Pollutants results in increased abundance of Ozone] which results in increased expression of ANXA1 mRNA (PMID 34911549)
- [Air Pollutants results in increased abundance of [Ozone co-treated with Soot]] which results in increased expression of ANXA3 mRNA (PMID 34911549)
- [Air Pollutants results in increased abundance of Particulate Matter] which results in increased expression of ANXA3 mRNA (PMID 32579111)
- [Air Pollutants results in increased abundance of Particulate Matter] which results in increased expression of ANXA4 mRNA (PMID 32579111)
- [Air Pollutants results in increased abundance of Ozone] which results in decreased expression of ANXA6 mRNA (PMID 27106289)
- [Air Pollutants results in increased abundance of Particulate Matter] which results in decreased expression of ANXA7 mRNA (PMID 29883952)
- [Air Pollutants results in increased abundance of [Ozone co-treated with Soot]] which results in increased expression of ANXA8 mRNA (PMID 34911549)
- [Air Pollutants results in increased abundance of Particulate Matter] which results in decreased expression of ANXA8 mRNA (PMID 32579111)
- [Air Pollutants results in increased abundance of [Ozone co-treated with Soot]] which results in decreased expression of AOX1 mRNA (PMID 34911549)
- [Air Pollutants results in increased abundance of Ozone] which results in decreased expression of AOX1 mRNA (PMID 34911549)
- [Air Pollutants results in increased abundance of [Ozone co-treated with Soot]] which results in decreased expression of AOX3 mRNA (PMID 34911549)
- [Air Pollutants results in increased abundance of Ozone] which results in decreased expression of AOX3 mRNA (PMID 27106289, 34911549)
- [Air Pollutants results in increased abundance of Particulate Matter] which results in increased expression of AOX4 mRNA (PMID 32846909)
- [Air Pollutants results in increased abundance of Particulate Matter] which results in increased expression of AP1B1 mRNA (PMID 32579111)
- [Air Pollutants results in increased abundance of [Ozone co-treated with Soot]] which results in increased expression of AP1M2 mRNA (PMID 34911549)
- [Air Pollutants results in increased abundance of Particulate Matter] which results in decreased expression of AP1M2 mRNA (PMID 29883952)
- [Air Pollutants results in increased abundance of [Ozone co-treated with Soot]] which results in increased expression of AP1S1 mRNA (PMID 34911549)
- [Air Pollutants results in increased abundance of Ozone] which results in increased expression of AP1S3 mRNA (PMID 34911549)
- [Air Pollutants results in increased abundance of Particulate Matter] which results in increased expression of AP2A1 mRNA (PMID 32579111)
- [Air Pollutants results in increased abundance of Particulate Matter] which results in increased expression of AP2A2 mRNA (PMID 32579111)
- [Air Pollutants results in increased abundance of [Ozone co-treated with Soot]] which results in increased expression of AP2S1 mRNA (PMID 34911549)
- [Air Pollutants results in increased abundance of Particulate Matter] which results in increased expression of AP3B2 mRNA (PMID 32579111)
- [Air Pollutants results in increased abundance of Particulate Matter] which results in increased expression of AP3D1 mRNA (PMID 32579111)
- [Air Pollutants results in increased abundance of Ozone] which results in increased expression of AP3M1 mRNA (PMID 34911549)
- [Air Pollutants results in increased abundance of Particulate Matter] which results in increased expression of AP4M1 mRNA (PMID 29883952)
- [Air Pollutants results in increased abundance of [Ozone co-treated with Soot]] which results in decreased expression of APBA1 mRNA (PMID 34911549)
- [Air Pollutants results in increased abundance of Particulate Matter] which results in decreased expression of APBA1 mRNA (PMID 29883952)
- [Air Pollutants results in increased abundance of Particulate Matter] which results in increased expression of APBA2 mRNA (PMID 32579111)
- [Air Pollutants results in increased abundance of [Ozone co-treated with Soot]] which results in decreased expression of APBB1IP mRNA (PMID 34911549)
- [Air Pollutants results in increased abundance of Soot] which results in increased expression of APBB1IP mRNA (PMID 34911549)
- [Air Pollutants results in increased abundance of Particulate Matter] which results in increased expression of APC2 mRNA (PMID 32579111)
- [Air Pollutants results in increased abundance of [Ozone co-treated with Soot]] which results in decreased expression of APCDD1 mRNA (PMID 34911549)
- [Air Pollutants results in increased abundance of [Ozone co-treated with Soot]] which results in increased expression of APEH mRNA (PMID 34911549)
- [Air Pollutants results in increased abundance of [Ozone co-treated with Soot]] which results in increased expression of APEX1 mRNA (PMID 34911549)
- [Air Pollutants results in increased abundance of Ozone] which results in increased expression of APEX1 mRNA (PMID 34911549)
- [Air Pollutants results in increased abundance of Ozone] which results in decreased expression of APH1C mRNA (PMID 27106289)
- [Air Pollutants results in increased abundance of [Ozone co-treated with Soot]] which results in increased expression of APIP mRNA (PMID 34911549)
- [Air Pollutants results in increased abundance of Ozone] which results in decreased expression of APITD1 mRNA (PMID 27106289)
- [Air Pollutants results in increased abundance of Ozone] which results in increased expression of APITD1 mRNA (PMID 27106289)
- [Air Pollutants results in increased abundance of [Ozone co-treated with Soot]] which results in decreased expression of APLN mRNA (PMID 34911549)
- [Air Pollutants results in increased abundance of [Ozone co-treated with Soot]] which results in decreased expression of APLNR mRNA (PMID 34911549)
- [Air Pollutants results in increased abundance of Ozone] which results in decreased expression of APLNR mRNA (PMID 34911549)
- [Air Pollutants results in increased abundance of Particulate Matter] which results in increased expression of APLP1 mRNA (PMID 32579111)
- [Air Pollutants results in increased abundance of Particulate Matter] which results in increased expression of APMAP mRNA (PMID 29883952)
- [Air Pollutants results in increased abundance of Particulate Matter] which results in decreased expression of APOA4 mRNA (PMID 32780721)
- [Air Pollutants results in increased abundance of Particulate Matter] which results in decreased expression of APOA5 mRNA (PMID 36858098)
- [Air Pollutants results in increased abundance of Ozone] which results in decreased expression of APOBEC2 mRNA (PMID 34911549)
- [Air Pollutants results in increased abundance of Particulate Matter] which results in decreased expression of APOC2 mRNA (PMID 36008994)
- [Air Pollutants results in increased abundance of Particulate Matter] which results in increased expression of APOC4 mRNA (PMID 32846909)
- [Air Pollutants results in increased abundance of [Ozone co-treated with Soot]] which results in increased expression of APOD mRNA (PMID 34911549)
- [Air Pollutants results in increased abundance of [Ozone co-treated with Soot]] which results in decreased expression of APOE mRNA (PMID 34911549)
- [Air Pollutants results in increased abundance of Ozone] which results in decreased expression of APOE mRNA (PMID 34911549)
- [Air Pollutants results in increased abundance of Particulate Matter] promotes the reaction [APOE protein affects the susceptibility to Dietary Fats] (PMID 34673409)
- [[Air Pollutants results in increased abundance of Particulate Matter] promotes the reaction [APOE protein affects the susceptibility to Dietary Fats]] which affects the abundance of Cholesterol (PMID 34673409)
- [[Air Pollutants results in increased abundance of Particulate Matter] promotes the reaction [APOE protein affects the susceptibility to Dietary Fats]] which affects the abundance of Cholesterol, HDL (PMID 34673409)
- [[Air Pollutants results in increased abundance of Particulate Matter] promotes the reaction [APOE protein affects the susceptibility to Dietary Fats]] which affects the abundance of Cholesterol, LDL (PMID 34673409)
- [[Air Pollutants results in increased abundance of Particulate Matter] promotes the reaction [APOE protein affects the susceptibility to Dietary Fats]] which affects the abundance of Lipids (PMID 34673409)
- [[Air Pollutants results in increased abundance of Particulate Matter] promotes the reaction [APOE protein affects the susceptibility to Dietary Fats]] which affects the abundance of Triglycerides (PMID 34673409)
- [[Air Pollutants results in increased abundance of Particulate Matter] promotes the reaction [APOE protein affects the susceptibility to Dietary Fats]] which affects the expression of CCL2 mRNA (PMID 34673409)
- [[Air Pollutants results in increased abundance of Particulate Matter] promotes the reaction [APOE protein affects the susceptibility to Dietary Fats]] which affects the expression of CCL2 protein (PMID 34673409)
- [[Air Pollutants results in increased abundance of Particulate Matter] promotes the reaction [APOE protein affects the susceptibility to Dietary Fats]] which affects the expression of IL6 mRNA (PMID 34673409)
- [[Air Pollutants results in increased abundance of Particulate Matter] promotes the reaction [APOE protein affects the susceptibility to Dietary Fats]] which affects the expression of IL6 protein (PMID 34673409)
- [[Air Pollutants results in increased abundance of Particulate Matter] promotes the reaction [APOE protein affects the susceptibility to Dietary Fats]] which affects the expression of LEP protein (PMID 34673409)
- [[Air Pollutants results in increased abundance of Particulate Matter] promotes the reaction [APOE protein affects the susceptibility to Dietary Fats]] which affects the expression of ROR2 mRNA (PMID 34673409)
- [[Air Pollutants results in increased abundance of Particulate Matter] promotes the reaction [APOE protein affects the susceptibility to Dietary Fats]] which affects the expression of ROR2 protein (PMID 34673409)
- [[Air Pollutants results in increased abundance of Particulate Matter] promotes the reaction [APOE protein affects the susceptibility to Dietary Fats]] which affects the expression of TNF mRNA (PMID 34673409)
- [[Air Pollutants results in increased abundance of Particulate Matter] promotes the reaction [APOE protein affects the susceptibility to Dietary Fats]] which affects the expression of TNF protein (PMID 34673409)
- [[Air Pollutants results in increased abundance of Particulate Matter] promotes the reaction [APOE protein affects the susceptibility to Dietary Fats]] which affects the expression of WNT5A mRNA (PMID 34673409)
- [[Air Pollutants results in increased abundance of Particulate Matter] promotes the reaction [APOE protein affects the susceptibility to Dietary Fats]] which affects the expression of WNT5A protein (PMID 34673409)
- [Air Pollutants results in increased abundance of Particulate Matter] which results in decreased expression of APOE mRNA (PMID 20932730)
- N-butyloxycarbonyl-methionyl-aspartyl-glycyl-cysteinyl-glutamyl-leucine inhibits the reaction [[[Air Pollutants results in increased abundance of Particulate Matter] promotes the reaction [APOE protein affects the susceptibility to Dietary Fats]] which affects the abundance of Cholesterol] (PMID 34673409)
- N-butyloxycarbonyl-methionyl-aspartyl-glycyl-cysteinyl-glutamyl-leucine inhibits the reaction [[[Air Pollutants results in increased abundance of Particulate Matter] promotes the reaction [APOE protein affects the susceptibility to Dietary Fats]] which affects the abundance of Cholesterol, HDL] (PMID 34673409)
- N-butyloxycarbonyl-methionyl-aspartyl-glycyl-cysteinyl-glutamyl-leucine inhibits the reaction [[[Air Pollutants results in increased abundance of Particulate Matter] promotes the reaction [APOE protein affects the susceptibility to Dietary Fats]] which affects the abundance of Cholesterol, LDL] (PMID 34673409)
- N-butyloxycarbonyl-methionyl-aspartyl-glycyl-cysteinyl-glutamyl-leucine inhibits the reaction [[[Air Pollutants results in increased abundance of Particulate Matter] promotes the reaction [APOE protein affects the susceptibility to Dietary Fats]] which affects the abundance of Lipids] (PMID 34673409)
- N-butyloxycarbonyl-methionyl-aspartyl-glycyl-cysteinyl-glutamyl-leucine inhibits the reaction [[[Air Pollutants results in increased abundance of Particulate Matter] promotes the reaction [APOE protein affects the susceptibility to Dietary Fats]] which affects the abundance of Triglycerides] (PMID 34673409)
- N-butyloxycarbonyl-methionyl-aspartyl-glycyl-cysteinyl-glutamyl-leucine inhibits the reaction [[[Air Pollutants results in increased abundance of Particulate Matter] promotes the reaction [APOE protein affects the susceptibility to Dietary Fats]] which affects the expression of CCL2 mRNA] (PMID 34673409)
- N-butyloxycarbonyl-methionyl-aspartyl-glycyl-cysteinyl-glutamyl-leucine inhibits the reaction [[[Air Pollutants results in increased abundance of Particulate Matter] promotes the reaction [APOE protein affects the susceptibility to Dietary Fats]] which affects the expression of CCL2 protein] (PMID 34673409)
- N-butyloxycarbonyl-methionyl-aspartyl-glycyl-cysteinyl-glutamyl-leucine inhibits the reaction [[[Air Pollutants results in increased abundance of Particulate Matter] promotes the reaction [APOE protein affects the susceptibility to Dietary Fats]] which affects the expression of IL6 mRNA] (PMID 34673409)
- N-butyloxycarbonyl-methionyl-aspartyl-glycyl-cysteinyl-glutamyl-leucine inhibits the reaction [[[Air Pollutants results in increased abundance of Particulate Matter] promotes the reaction [APOE protein affects the susceptibility to Dietary Fats]] which affects the expression of IL6 protein] (PMID 34673409)
- N-butyloxycarbonyl-methionyl-aspartyl-glycyl-cysteinyl-glutamyl-leucine inhibits the reaction [[[Air Pollutants results in increased abundance of Particulate Matter] promotes the reaction [APOE protein affects the susceptibility to Dietary Fats]] which affects the expression of LEP protein] (PMID 34673409)
- N-butyloxycarbonyl-methionyl-aspartyl-glycyl-cysteinyl-glutamyl-leucine inhibits the reaction [[[Air Pollutants results in increased abundance of Particulate Matter] promotes the reaction [APOE protein affects the susceptibility to Dietary Fats]] which affects the expression of ROR2 mRNA] (PMID 34673409)
- N-butyloxycarbonyl-methionyl-aspartyl-glycyl-cysteinyl-glutamyl-leucine inhibits the reaction [[[Air Pollutants results in increased abundance of Particulate Matter] promotes the reaction [APOE protein affects the susceptibility to Dietary Fats]] which affects the expression of ROR2 protein] (PMID 34673409)
- N-butyloxycarbonyl-methionyl-aspartyl-glycyl-cysteinyl-glutamyl-leucine inhibits the reaction [[[Air Pollutants results in increased abundance of Particulate Matter] promotes the reaction [APOE protein affects the susceptibility to Dietary Fats]] which affects the expression of TNF mRNA] (PMID 34673409)
- N-butyloxycarbonyl-methionyl-aspartyl-glycyl-cysteinyl-glutamyl-leucine inhibits the reaction [[[Air Pollutants results in increased abundance of Particulate Matter] promotes the reaction [APOE protein affects the susceptibility to Dietary Fats]] which affects the expression of TNF protein] (PMID 34673409)
- N-butyloxycarbonyl-methionyl-aspartyl-glycyl-cysteinyl-glutamyl-leucine inhibits the reaction [[[Air Pollutants results in increased abundance of Particulate Matter] promotes the reaction [APOE protein affects the susceptibility to Dietary Fats]] which affects the expression of WNT5A mRNA] (PMID 34673409)
- N-butyloxycarbonyl-methionyl-aspartyl-glycyl-cysteinyl-glutamyl-leucine inhibits the reaction [[[Air Pollutants results in increased abundance of Particulate Matter] promotes the reaction [APOE protein affects the susceptibility to Dietary Fats]] which affects the expression of WNT5A protein] (PMID 34673409)
- Polyphenols inhibits the reaction [[Air Pollutants results in increased abundance of Particulate Matter] which results in decreased expression of APOE mRNA] (PMID 20932730)
- [Air Pollutants results in increased abundance of Ozone] which results in decreased expression of APOL10B mRNA (PMID 34911549)
- [Air Pollutants results in increased abundance of [Ozone co-treated with Soot]] which results in decreased expression of APOL11B mRNA (PMID 34911549)
- [Air Pollutants results in increased abundance of Ozone] which results in decreased expression of APOL11B mRNA (PMID 27106289, 34911549)
- [[Air Pollutants results in increased abundance of Particulate Matter] which co-treated with Ovalbumin] results in increased expression of APOL11B mRNA (PMID 36068749)
- [Air Pollutants results in increased abundance of Soot] which results in increased expression of APOL11B mRNA (PMID 34911549)
- [Air Pollutants results in increased abundance of [Ozone co-treated with Soot]] which results in increased expression of APOL7A mRNA (PMID 34911549)
- [Air Pollutants results in increased abundance of Ozone] which results in increased expression of APOL7A mRNA (PMID 34911549)
- [Air Pollutants results in increased abundance of [Ozone co-treated with Soot]] which results in decreased expression of APOL7E mRNA (PMID 34911549)
- [Air Pollutants results in increased abundance of Particulate Matter] which results in increased expression of APOL9A mRNA (PMID 36008994)
- [Air Pollutants results in increased abundance of [Ozone co-treated with Soot]] which results in decreased expression of APOLD1 mRNA (PMID 34911549)
- [Air Pollutants results in increased abundance of Particulate Matter] which results in decreased expression of APOLD1 mRNA (PMID 29883952, 39002939)
- [Air Pollutants results in increased abundance of Ozone] which results in decreased expression of APP mRNA (PMID 27106289, 34911549)
- [Air Pollutants results in increased abundance of Particulate Matter] which results in decreased expression of APP protein (PMID 33794265)
- APP affects the susceptibility to [Air Pollutants results in increased abundance of Particulate Matter] (PMID 37074955)
- [Air Pollutants results in increased abundance of [Ozone co-treated with Soot]] which results in increased expression of APRT mRNA (PMID 34911549)
- [Air Pollutants results in increased abundance of Particulate Matter] which results in increased expression of APTX mRNA (PMID 29883952)
- [Air Pollutants results in increased abundance of [Ozone co-treated with Soot]] which results in decreased expression of AQP1 mRNA (PMID 34911549)
- [Air Pollutants results in increased abundance of Particulate Matter] which results in increased expression of AQP1 mRNA (PMID 34356074)
- [Air Pollutants results in increased abundance of [Ozone co-treated with Soot]] which results in decreased expression of AQP9 mRNA (PMID 34911549)
- [Air Pollutants results in increased abundance of Particulate Matter] which results in increased expression of AQP9 mRNA (PMID 36008994)
- [Air Pollutants results in increased abundance of [Ozone co-treated with Soot]] which results in decreased expression of AR mRNA (PMID 34911549)
- [Air Pollutants results in increased abundance of Ozone] which results in decreased expression of AR mRNA (PMID 34911549)
- [Air Pollutants results in increased abundance of Particulate Matter] which results in increased expression of ARAF mRNA (PMID 32579111)
- [Air Pollutants results in increased abundance of [Ozone co-treated with Soot]] which results in decreased expression of ARAP2 mRNA (PMID 34911549)
- [Air Pollutants results in increased abundance of Ozone] which results in decreased expression of ARAP2 mRNA (PMID 34911549)
- [Air Pollutants results in increased abundance of Particulate Matter] which results in increased expression of ARAP2 mRNA (PMID 29883952)
- [Air Pollutants results in increased abundance of [Carbon Monoxide co-treated with Nitrogen Oxides co-treated with Sulfur Dioxide]] which results in decreased expression of AREG mRNA (PMID 29621558)
- [Air Pollutants results in increased abundance of [Ozone co-treated with Soot]] which results in increased expression of AREG mRNA (PMID 34911549)
- [Air Pollutants results in increased abundance of Ozone] which results in increased expression of AREG mRNA (PMID 22066571, 27106289)
- [Air Pollutants results in increased abundance of Particulate Matter] which results in decreased expression of AREG mRNA (PMID 29621558)
- [Air Pollutants results in increased abundance of Particulate Matter] which results in increased expression of AREG mRNA (PMID 29883952)
- [Air Pollutants results in increased abundance of [Ozone co-treated with Soot]] which results in increased expression of ARG1 mRNA (PMID 34911549)
- [Air Pollutants results in increased abundance of Ozone] which results in increased expression of ARG1 mRNA (PMID 26203683, 34911549)
- [Air Pollutants results in increased abundance of Particulate Matter] which results in increased expression of ARG2 mRNA (PMID 36008994)
- [Air Pollutants results in increased abundance of Soot] which results in increased expression of ARG2 mRNA (PMID 34911549)
- [Air Pollutants results in increased abundance of Particulate Matter] which results in increased expression of ARHGAP10 mRNA (PMID 32579111)
- [Air Pollutants results in increased abundance of [Ozone co-treated with Soot]] which results in increased expression of ARHGAP11A mRNA (PMID 34911549)
- [Air Pollutants results in increased abundance of Ozone] which results in increased expression of ARHGAP11A mRNA (PMID 34911549)
- [Air Pollutants results in increased abundance of Particulate Matter] which results in decreased expression of ARHGAP11A mRNA (PMID 36008994)
- [Air Pollutants results in increased abundance of [Ozone co-treated with Soot]] which results in decreased expression of ARHGAP15 mRNA (PMID 34911549)
- [Air Pollutants results in increased abundance of Ozone] which results in decreased expression of ARHGAP15 mRNA (PMID 34911549)
- [Air Pollutants results in increased abundance of [Ozone co-treated with Soot]] which results in increased expression of ARHGAP19 mRNA (PMID 34911549)
- [Air Pollutants results in increased abundance of Ozone] which results in increased expression of ARHGAP19 mRNA (PMID 34911549)
- [Air Pollutants results in increased abundance of [Ozone co-treated with Soot]] which results in decreased expression of ARHGAP20 mRNA (PMID 34911549)
- [Air Pollutants results in increased abundance of Ozone] which results in decreased expression of ARHGAP20 mRNA (PMID 34911549)
- [Air Pollutants results in increased abundance of Particulate Matter] which results in increased expression of ARHGAP21 mRNA (PMID 32579111)
- [Air Pollutants results in increased abundance of [Ozone co-treated with Soot]] which results in decreased expression of ARHGAP23 mRNA (PMID 34911549)
- [Air Pollutants results in increased abundance of Ozone] which results in decreased expression of ARHGAP23 mRNA (PMID 34911549)
- [Air Pollutants results in increased abundance of Particulate Matter] which results in increased expression of ARHGAP24 mRNA (PMID 32579111)
- [Air Pollutants results in increased abundance of [Ozone co-treated with Soot]] which results in decreased expression of ARHGAP25 mRNA (PMID 34911549)
- [Air Pollutants results in increased abundance of Ozone] which results in decreased expression of ARHGAP25 mRNA (PMID 34911549)
- [Air Pollutants results in increased abundance of [Ozone co-treated with Soot]] which results in decreased expression of ARHGAP26 mRNA (PMID 34911549)
- [Air Pollutants results in increased abundance of [Ozone co-treated with Soot]] which results in decreased expression of ARHGAP28 mRNA (PMID 34911549)
- [Air Pollutants results in increased abundance of [Ozone co-treated with Soot]] which results in decreased expression of ARHGAP29 mRNA (PMID 34911549)
- [Air Pollutants results in increased abundance of [Ozone co-treated with Soot]] which results in decreased expression of ARHGAP30 mRNA (PMID 34911549)
- [Air Pollutants results in increased abundance of [Ozone co-treated with Soot]] which results in decreased expression of ARHGAP31 mRNA (PMID 34911549)
- [Air Pollutants results in increased abundance of Particulate Matter] which results in increased expression of ARHGAP32 mRNA (PMID 32579111)
- [Air Pollutants results in increased abundance of Particulate Matter] which results in increased expression of ARHGAP33 mRNA (PMID 32579111)
- [Air Pollutants results in increased abundance of Particulate Matter] which results in increased expression of ARHGAP39 mRNA (PMID 32579111)
- [Air Pollutants results in increased abundance of [Ozone co-treated with Soot]] which results in decreased expression of ARHGAP4 mRNA (PMID 34911549)
- [Air Pollutants results in increased abundance of [Ozone co-treated with Soot]] which results in increased expression of ARHGAP40 mRNA (PMID 34911549)
- [Air Pollutants results in increased abundance of Ozone] which results in increased expression of ARHGAP40 mRNA (PMID 34911549)
- [Air Pollutants results in increased abundance of Particulate Matter] which results in decreased expression of ARHGAP40 mRNA (PMID 29883952)
- [Air Pollutants results in increased abundance of [Ozone co-treated with Soot]] which results in decreased expression of ARHGAP42 mRNA (PMID 34911549)
- [Air Pollutants results in increased abundance of Ozone] which results in decreased expression of ARHGAP42 mRNA (PMID 34911549)
- [Air Pollutants results in increased abundance of Particulate Matter] which results in increased expression of ARHGAP44 mRNA (PMID 32579111)
- [Air Pollutants results in increased abundance of [Ozone co-treated with Soot]] which results in decreased expression of ARHGAP45 mRNA (PMID 34911549)
- [Air Pollutants results in increased abundance of [Ozone co-treated with Soot]] which results in decreased expression of ARHGAP6 mRNA (PMID 34911549)
- [Air Pollutants results in increased abundance of [Ozone co-treated with Soot]] which results in increased expression of ARHGAP8 mRNA (PMID 34911549)
- [Air Pollutants results in increased abundance of Ozone] which results in increased expression of ARHGAP8 mRNA (PMID 34911549)
- [Air Pollutants results in increased abundance of [Ozone co-treated with Soot]] which results in decreased expression of ARHGDIB mRNA (PMID 34911549)
- [Air Pollutants results in increased abundance of [Ozone co-treated with Soot]] which results in decreased expression of ARHGEF1 mRNA (PMID 34911549)
- [Air Pollutants results in increased abundance of [Ozone co-treated with Soot]] which results in decreased expression of ARHGEF10 mRNA (PMID 34911549)
- [Air Pollutants results in increased abundance of Particulate Matter] which results in increased expression of ARHGEF11 mRNA (PMID 32579111)
- [Air Pollutants results in increased abundance of [Ozone co-treated with Soot]] which results in decreased expression of ARHGEF12 mRNA (PMID 34911549)
- [Air Pollutants results in increased abundance of [Ozone co-treated with Soot]] which results in decreased expression of ARHGEF15 mRNA (PMID 34911549)
- [Air Pollutants results in increased abundance of Ozone] which results in decreased expression of ARHGEF15 mRNA (PMID 34911549)
